Caption: Mechanisms of ammoniagenesis. Multiple pathways for enzymatic ammonia production originating from glutamine metabolism are present in the proximal tubule. Glutamine metabolism through phosphate-dependent glutaminase (PDG) and glutamate dehydrogenase (GDH) and involving phosphoenolpyruvate carboxykinase (PEPCK) is the quantitatively most significant component of renal ammoniagenesis and the primary pathway stimulated in response to metabolic acidosis.
Paper: Renal Ammonia Metabolism and Transport. I. David Weiner, et al. Compr Physiol. ;3(1):201-220. PMC4319187, F6
Pathway figure: Ammoniagenesis
